Organisms with evidence: Escherichia coli str. K-12 substr. MG1655, Helicobacter pylori 26695
Source: MetaCyc

Steps:
1. a menaquinone [out] + sn-glycerol 3-phosphate => a menaquinol [out] + glycerone phosphate (EC 1.1.5.3)
   enzyme: glycerol-3-phosphate dehydrogenase, anaerobic [Escherichia coli], encoded by glpA (b2241) + glpB (b2242) + glpC (b2243); cofactors: a [FeS] iron-sulfur cluster, FAD, FMN; inhibited by 5,5'-dithio-bis-2-nitrobenzoate, p-chloromercuriphenylsulfonate; located in cytosol, inner membrane (sensu Gram-negative Bacteria)
2. a menaquinol [out] + fumarate <=> a menaquinone [out] + succinate (EC 1.3.5.1)
   enzyme: fumarate reductase [Escherichia coli], encoded by frdA (b4154) + frdB (b4153) + frdC (b4152) + frdD (b4151); cofactors: a [2Fe-2S] iron-sulfur cluster, a [3Fe-4S] iron-sulfur cluster, a [4Fe-4S] iron-sulfur cluster, FAD; inhibited by malonate (competitive), pentachlorophenol (competitive), a ubiquinol analogue (competitive), a 2-alkyl-dinitrophenol derivative (competitive), oxaloacetate, 2-n-heptyl-4-hydroxyquinoline-N-oxide (noncompetitive), a 2-alkyl-dinitrophenol derivative (noncompetitive); located in inner membrane (sensu Gram-negative Bacteria), cytosol
   enzyme: fumarate reductase [Helicobacter pylori], encoded by frdC (HP_0193) + frdA (HP_0192) + frdB (HP_0191)

Genes (7): glpA, glpB, glpC, frdA, frdB, frdC, frdD

The pathway described above is: glycerol-3-phosphate to fumarate electron transfer

Identifier: PWY0-1582
Pathway class: Anaerobic Respiration; Electron Transfer Chains
Expected taxonomic range: Bacteria; Archaea
